MNXR112595: R09158

Reaction: CO2 = trichloroacetate
Not balanced or not checked.

The same reaction in each source database:
- KEGG R09158: Trichloroacetate <=> CO2
- ModelSEED rxn16020 (R09158): Trichloroacetate = CO2
